CNOT10: pathway-derived functional interactions
Reactome functional interaction network. Organism: Homo sapiens.

- CNOT10 acts on [catalysis, same complex, shared input] EIF4A1, EIF4A2, EIF4A3, EIF4B, EIF4E, EIF4G1, PABPC1, PAIP1.
- CNOT10 is functionally linked, without direction, to [same complex, shared input] BTG2, BTG4, PABPN1L, ZFP36L2.
- CNOT10 is functionally linked, without direction, to [same complex] CNOT1, CNOT11, CNOT2, CNOT3, CNOT4, CNOT6, CNOT6L, CNOT7, CNOT8, CNOT9, TNKS1BP1.